Pathway figure: Dietary meat mutagens intake and cancer risk: A systematic review and meta-analysis
Paper: Dietary meat mutagens intake and cancer risk: A systematic review and meta-analysis. Qie Reng, et al. Front Nutr. 2022;9:962688. PMC9537819, F1
Automatic matches of the figure's words to Homo sapiens gene names (unchecked): PHIP, CYP1A2, NAT2

Caption: The Kegg pathway for meat mutagens to be metabolically.
